Candidate Homo sapiens genes, from OCR of the figure and alias matching: DGCR8, DROSHA, AGO2

Caption: Summary of miRNA biogenesis. In the canonical pathway, miRNAs are usually transcribed by RNA polymerase II and generate pri-miRNAs, which are cleaved by DGCR8 and DROSHA into a stem-loop structure called pre-miRNA. RanGTP/Exportin 5 complex translocates the pre-miRNA to the cytoplasm, where it is processed by DICER into a miRNA duplex containing the mature miRNA and the passenger miRNA. After the duplex is undone, the mature miRNA is incorporated into the RISC complex and can induce gene silencing and/or mRNA degradation. In the non-canonical pathway, shRNAs are initially cleaved by the microprocessor complex and exported to the cytoplasm via RanGTP/Exportin5. They are further processed via AGO2-dependent, but DICER-independent, cleavage. All pathways ultimately lead to a functional miRISC complex. In most cases, miRISC binds to target mRNAs to induce translational inhibition (Created in Biorender.com)
Paper: RNA-sequencing studies suggest that microRNAs and alternative splicing of pre-mRNAs modulate immune and inflammatory responses in Holstein cattle infected with Mycobacterium avium subsp. paratuberculosis
. Gerard Badia-Bringué, et al. Front Immunol. 2025;16(NA). PMC12237680, F1
Pathway figure: MiRNA biogenesis
